GPR39
Organism: Homo sapiens
Identifier: O43194
Protein name: G protein-coupled receptor 39

Regulation collected from pathway and interaction resources:
- GHRL (Appetite-regulating hormone) acts on GPR39 [CellPhoneDB, CellTalkDB, Fantom5, HPMR, Ramilowski2015, STRING, connectomeDB2020, iTALK; PMID 16284174]
- HNF1A (Hepatocyte nuclear factor 1-alpha) induces transcription of GPR39 [ExTRI, GEREDB, HOCOMOCO, JASPAR, NTNU.Curated, TRRUST, DoRothEA confidence C; PMID 17488974, 19213833]
- HNF4A (Hepatocyte nuclear factor 4-alpha) induces transcription of GPR39 [GEREDB, PAZAR, TRRUST, DoRothEA confidence A; PMID 17488974, 19213833]
- AR (Androgen receptor) regulates transcription of GPR39 [HTRIdb; PMID 20610535]
- E2F4 (Transcription factor E2F4) regulates transcription of GPR39 [HTRIdb; PMID 17531812]
- SP1 (Transcription factor Sp1) induces transcription of GPR39 [ExTRI, TRRUST, DoRothEA confidence D; PMID 17488974]
- hsa-miR-1914-3p targets the mRNA of GPR39 [miRTarBase; PMID 31576658]

Intercellular roles and location: cell surface, extracellular, plasma membrane, plasma membrane transmembrane, receptor, transmembrane